prkB
Escherichia coli K-12 MG1655, RegulonDB 14.5

Location: 3484490-3485359, forward strand
Promoter sequences: the transcription start is the capital letter

Genes in order:
1. prkB (b3355): putative phosphoribulokinase

Transcription units:
- prkB, from promoter prkBp, start -179 from prkB, sequence acgctggaaaatttaattgaaagctttgtgttacgtgaaggcaccgattatggtgaacatGagcgtacacttgaacagaaa. Weak evidence.
